Pathway: tRNA-queuosine biosynthesis
Organism: Escherichia coli O45:K1 (strain S88 / ExPEC)

Class: tRNA modification

Member: S-adenosylmethionine:tRNA ribosyltransferase-isomerase, gene queA (ECS88_0400), UniProt B7MD63, EC 2.4.99.17
  7-aminomethyl-7-carbaguanosine(34) in tRNA + S-adenosyl-L-methionine = epoxyqueuosine(34) in tRNA + adenine + L-methionine + 2 H(+) [RHEA:32155]
  Location: Cytoplasm
  Evidence for the pathway: by sequence model
Member: NADPH-dependent 7-cyano-7-deazaguanine reductase, gene queF (ECS88_3063), UniProt B7MLB5, EC 1.7.1.13
  7-aminomethyl-7-carbaguanine + 2 NADP(+) = 7-cyano-7-carbaguanine + 2 NADPH + 3 H(+) [RHEA:13409]
  Location: Cytoplasm
  Evidence for the pathway: by sequence model
Member: Queuine tRNA-ribosyltransferase, gene tgt (ECS88_0401), UniProt B7MD64, EC 2.4.2.29
  7-aminomethyl-7-carbaguanine + guanosine(34) in tRNA = 7-aminomethyl-7-carbaguanosine(34) in tRNA + guanine [RHEA:24104]
  Cofactors: Zn(2+)
  Function: Catalyzes the base-exchange of a guanine (G) residue with the queuine precursor 7-aminomethyl-7-deazaguanine (PreQ1) at position 34 (anticodon wobble position) in tRNAs with GU(N) anticodons (tRNA-Asp, -Asn, -His and -Tyr). Catalysis occurs through a double-displacement mechanism. The nucleophile active site attacks the C1' of nucleotide 34 to detach the guanine base from the RNA, forming a covalent enzyme-RNA intermediate. The proton acceptor active site deprotonates the incoming PreQ1, allowing a nucleophilic attack on the C1' of the ribose to form the product. After dissociation, two additional enzymatic reactions on the tRNA convert PreQ1 to queuine (Q), resulting in the hypermodified nucleoside queuosine (7-(((4,5-cis-dihydroxy-2-cyclopenten-1-yl)amino)methyl)-7-deazaguanosine).
  Evidence for the pathway: by sequence model
